EC 2.7.1.91: sphinganine kinase (BRENDA) (part 10 of 11)
Reaction: ATP + sphinganine = ADP + sphinganine 1-phosphate

Protein in Rattus norvegicus: studied in [Buehrer 1992, Hirschberg 1970, Olivera 1998a, Mulders 2006, Roviezzo 2006, Gratschev 2009, Serrano-Sanchez 2008, Ikeda 2008]; mast-cell line RBL-2H3 [Choi 1996]; Sphk1 (Q91V26) [Leiber 2007, Raymond 2006, Taha 2006a, Taha 2006b, Lv 2016]; Q6AYB2, Sphk1 (Q91V26) [Klawitter 2007, Vessey 2007]; Sphk1 (Q1HGK5) [Park 2007]
Natural substrates and products in Rattus norvegicus: ATP + sphinganine -> ADP + sphinganine 1-phosphate (D-erythro-sphinganine, sphingosine metabolism) [Buehrer 1992]; ATP + sphinganine -> ADP + sphinganine 1-phosphate (calcium mobilization through antigen receptors utilizes enzyme) [Choi 1996]; long-rSK1 is involved in cell signaling [Park 2007]; ATP + sphingosine -> ADP + sphingosine 1-phosphate [Lv 2016]
Substrates and products in Rattus norvegicus: ATP + D-(+)-erythro-sphinganine -> ADP + D-(+)-erythro-sphinganine 1-phosphate [Olivera 1998a]; ATP + sphinganine -> ADP + sphinganine 1-phosphate [Olivera 1998a]; ATP + sphingosine -> ADP + sphingosine 1-phosphate [Leiber 2007, Klawitter 2007, Raymond 2006, Taha 2006a, Taha 2006b, Vessey 2007]; shows no activity towards DL-threo-dihydrosphingosine, dimethylsphingosine, C2-ceramide, dioleoylacylglycerol, or phosphatidylserine [Taha 2006b]; ATP + D-erythro-dihydrosphingosine -> ADP + D-erythro-dihydrosphingosine 1-phosphate (the activity of longrSK1 towards dihydrosphingosine is about 3.6fold higher than that of rSK1) [Park 2007]; ATP + D-erythro-sphingosine -> ADP + D-erythro-sphingosine 1-phosphate [Park 2007]; no phosphorylation of with threo-dihydrosphingosine, N,N-dimethylsphingosine and N-acetyl-D-sphingosine [Park 2007]
Cofactors in Rattus norvegicus: ATP [Leiber 2007, Klawitter 2007, Raymond 2006, Taha 2006a, Taha 2006b]
Metals and ions in Rattus norvegicus: Mg2+ (maximal activity at 5-10 mM) [Olivera 1998a]; Ca2+ (both isoforms (longrSK1 and rSK1) require divalent cations for their activity, both enzymes show the highest activity with Mg2+, followed by Mn2+ and Ca2+) [Park 2007]; Mg2+ (both isoforms (longrSK1 and rSK1) require divalent cations for their activity, both enzymes show the highest activity with Mg2+, followed by Mn2+ and Ca2+) [Park 2007]; Mn2+ (both isoforms (longrSK1 and rSK1) require divalent cations for their activity, both enzymes show the highest activity with Mg2+, followed by Mn2+ and Ca2+) [Park 2007]
Activators (+) in Rattus norvegicus: endothelin-1 (1 nM, 2.4fold and 2.7fold increase of activity after 5 and 10 min, respectively) [Leiber 2007]; N,N-dimethylsphingosine (0.005 mM, activation to 106% of control) [Vessey 2007]
Inhibitors (-) in Rattus norvegicus: D(+)threo-Sphinganine [Buehrer 1992]; dihydrosphingosine (L-erythro-, L-threo- and D-threo-isomer) [Buehrer 1992]; L(-)threo-Sphinganine [Buehrer 1992]; D,L-threo-dihydrosphingosine [Olivera 1998a]; N,N-dimethylsphingosine [Olivera 1998a]; DL-threo-dihydrosphingosine (competitive) [Choi 1996]; dimethylsphingosine (0.01 mM) [Leiber 2007]; DL-threo-dihydrosphingosine (0.002 mM) [Leiber 2007]; not inhibited by 0.25% Triton X-100 [Leiber 2007]; Ro-31-8220 [Leiber 2007]; U-73122 [Leiber 2007]; Y-27632 [Leiber 2007]; dimethylsphingosine [Mulders 2006, Raymond 2006]; K+ (1 mM) [Klawitter 2007]; not inhibited by K+ [Klawitter 2007]; DL-threo-dihydrosphingosine [Raymond 2006]; DL-threo-dihydrosphingosine (0.01 mM, significant inihibition) [Roviezzo 2006]; EDTA [Park 2007]; N,N-dimethylsphingosine (competitive inhibition with D-erythro-sphingosine as substrate) [Park 2007]; D,L-threo-dihydrosphingosine (0.005 mM, 64% inhibition) [Vessey 2007]; DL-threo-dihydrosphingosine (0.005 mM, 25% inhibition) [Vessey 2007]; FTY720 (0.005 mM, 73% inhibition; 0.005 mM, 8% inhibition) [Vessey 2007]; L-erythro-sphingosine (0.005 mM, 41% inhibition; 0.005 mM, 43% inhibition) [Vessey 2007]; N,N-dimethylsphingosine (0.005 mM, 56% inhibition) [Vessey 2007]; phytosphingosine (0.0025 mM, 21% inhibition; 0.0025 mM, 64% inhibition) [Vessey 2007]; PF-543 [Lv 2016]
Ki in Rattus norvegicus: 0.005 mM for D,L-threo-dihydrosphingosine [Olivera 1998a]; 0.01 mM for N,N-dimethylsphingosine [Olivera 1998a]; 0.005-0.018 mM for D,L-threo-dihydrosphingosine [Choi 1996]; 0.00033 mM for N,N-dimethylsphingosine (rSK1) [Park 2007]; 0.0058 mM for N,N-dimethylsphingosine (long-rSK1) [Park 2007]
IC50 in Rattus norvegicus: 0.0002 mM for Ro-31-8220 (at 37°C, in the presence of 0.25% Triton X-100) [Leiber 2007]; 0.00055 mM for U-73122 (at 37°C, in the presence of 0.25% Triton X-100) [Leiber 2007]; 0.0021 mM for Y-27632 (at 37°C, in the presence of 0.25% Triton X-100) [Leiber 2007]; 0.0024 mM for DL-threo-dihydrosphingosine (at 37°C, in the presence of 0.25% Triton X-100) [Leiber 2007]; 0.0024 mM for dimethylsphingosine (at 37°C, in the presence of 0.25% Triton X-100) [Leiber 2007]
KM in Rattus norvegicus: 0.005 mM for D-(+)-erythro-sphinganine [Olivera 1998a]; 0.093 mM for ATP [Olivera 1998a, Taha 2006b]; 0.005 mM for sphingosine [Taha 2006b]
Function in Rattus norvegicus: physiological function (inhibition of isoform Sk1 or the ATP-binding cassette ABCC1 multidrug transporter attenuates calcium entry to cells, the addition of exogenous sphingosine 1-phosphate restores calcium entry. Overexpression of wild-type isoform Sk1, but not sk2, enhances phosphatese inhibitor calyculin-evoked calcium entry, whereas calcium entry is decreased in cells transfected with the dominant-negative G82D Sk1 mutant) [Gratschev 2009]; physiological function (adiponectin-induced COX-2 expression is reduced by treatment with a sphingosine kinase-1 inhibitor or siRNA targeting SphK-1. Treatment with a sphingosine-1-phosphate receptor antagonist also diminishes COX-2 expression in response to adiponectin stimulation) [Ikeda 2008]; physiological function (the enzyme regulates the expression of interleukin-17A in activated microglia in cerebral ischemia/reperfusion) [Lv 2016]
Expression in Rattus norvegicus: up-regulated (enzyme expression is increased in microglia subjected to oxygen-glucose deprivation) [Lv 2016]
Localisation in Rattus norvegicus: microsome [Buehrer 1992]; cytosol [Taha 2006b, Vessey 2007]; nucleus [Taha 2006b]
Source tissue in Rattus norvegicus: brain [Buehrer 1992, Taha 2006b]; liver [Hirschberg 1970, Taha 2006b]; kidney [Olivera 1998a, Taha 2006b]; myometrium [Leiber 2007]; carotid artery [Mulders 2006]; mesangial cell [Klawitter 2007]; ELT-3 cell [Raymond 2006]; uterine leiomyoma cell [Raymond 2006]; aorta endothelium [Roviezzo 2006]; thoracic aorta [Roviezzo 2006]; heart [Taha 2006b, Vessey 2007]; lung [Taha 2006b]; spleen [Taha 2006b]; thymus [Taha 2006b]; brain (expression of long-rSK1 mRNA) [Park 2007]; heart (expression of long-rSK1 mRNA, no expression of rSK1 mRNA) [Park 2007]; kidney (expression of long-rSK1 mRNA) [Park 2007]; liver (expression of long-rSK1 mRNA, no expression of rSK1 mRNA) [Park 2007]; lung (expression of long-rSK1 mRNA) [Park 2007]; spleen (expression of long-rSK1 mRNA) [Park 2007]; FRTL-5 cell (thyroid cell) [Gratschev 2009]; myometrium (during gestation, isoforms Sphk1 and Sphk2 are co-expressed. The levels and activity of SphK1/2 are modest at midgestation , increase at day 19 and progressively decline to low at postpartum. Inhibition of protein kinase C and ERK reduces SphK1/2 activity. In primary cultures of myometrial cells from day 19 pregnant rats, induction of COX2 is mediated by 4-phorbol 12,13-dibutyrate and IL-1 through sequential activation of protein kinase C, ERK1/2, and SphK1. Sphingosine 1-phosphate produced by SphK1 is released in the medium. In day 12 myometrial tissues, the release of sphingosine 1-phosphate is markedly reduced in association with low levels of SphK1 and COX2) [Serrano-Sanchez 2008]; myocyte (neonatal cardiac myocyte) [Ikeda 2008]; microglia [Lv 2016]
Variants in Rattus norvegicus: H122Y (no detectable difference in activity compared to the wild type enzyme) [Taha 2006a]; G82D (dominant-negative mutant, calcium entry to cells is decreased in mutant lines. Exogenous sphingosine 1-phosphate restores calcium entry) [Gratschev 2009]
Subunits in Rattus norvegicus: monomer (1 * 49000, SDS-PAGE) [Olivera 1998a]; x * 49800, calculated from sequence [Park 2007]; x * 45000, SDS-PAGE [Vessey 2007]; x * 96000, SDS-PAGE [Vessey 2007]
Molecular weight in Rattus norvegicus: 49000 Da (gel filtration) [Olivera 1998a]; 49000 Da (SDS-PAGE) [Klawitter 2007]; 49800 Da (x * 49800, calculated from sequence) [Park 2007]; 45000 Da (x * 45000, SDS-PAGE) [Vessey 2007]; 96000 Da (x * 96000, SDS-PAGE) [Vessey 2007]
pH optimum in Rattus norvegicus: 6.6-7.5 [Olivera 1998a]; 7.4 [Taha 2006b]
Cloning in Rattus norvegicus: cloning and characterization of an isoform of rat SK1 with an N-terminal extension (long-rSK1). When the long-rSK1 is transfected in COS-7 cells, SK activity is 53fold increased. Substrate specificity and dependency on divalent cations of long-rSK1 are similar to those of rSK1 [Park 2007]
Purification in Rattus norvegicus: partial [Buehrer 1992, Hirschberg 1970, Olivera 1998a]
Names used in Rattus norvegicus: sphinganine kinase [Leiber 2007, Mulders 2006, Roviezzo 2006, Taha 2006b, Vessey 2007]; SPHK1 [Leiber 2007, Raymond 2006, Vessey 2007]; SPHK [Mulders 2006]; SK-1 [Klawitter 2007]; SK-2 [Klawitter 2007]; sphingosine kinase-1 [Klawitter 2007]; sphingosine kinase-2 [Klawitter 2007]; sphingosine kinase 1 [Raymond 2006, Park 2007, Lv 2016]; SPK [Roviezzo 2006]; SK1 [Taha 2006a, Taha 2006b, Park 2007, Vessey 2007]; sphingosine kinase-1 (is a substrate for the cysteine protease cathepsin B) [Taha 2006a]; SK2 [Vessey 2007]; SPHK2 [Vessey 2007]; SPHK1 (isoform) [Lv 2016]

Protein in Arabidopsis thaliana: studied in [Kee 2005]; several isozymes [Coursol 2005]
Reaction and mechanism in Arabidopsis thaliana: ATP + a sphingoid base = ADP + a sphingoid base 1-phosphate (catalytic mechanism) [Kee 2005]
Natural substrates and products in Arabidopsis thaliana: ATP + sphingosine => ADP + sphingosine 1-phosphate (product: sphingosine 1-phosphate is a potent bioactive sphingolipid, sphingolipid metabolism, overview) [Kee 2005]; ATP + phytosphingosine => ADP + phytosphingosine 1-phosphate (phytosphingosine 1-phosphate is capable of regulating the turgor in guard cells/stomatal aperture via G-proteins) [Coursol 2005]; ATP + sphingosine => ADP + sphingosine 1-phosphate (sphingosine 1-phosphate is capable of regulating the turgor in guard cells/stomatal aperture via G-proteins) [Coursol 2005]
Substrates and products in Arabidopsis thaliana: ATP + sphingosine => ADP + sphingosine 1-phosphate [Kee 2005, Coursol 2005]; ATP + 4,8-sphingadienine => ADP + 4,8-sphingadienine 1-phosphate (high activity) [Coursol 2005]; ATP + DELTA4-unsaturated long chain sphingosine => ADP + DELTA4-unsaturated long chain sphingosine 1-phosphate (high activity) [Coursol 2005]; ATP + phytosphingosine => ADP + phytosphingosine 1-phosphate (i.e. 4-hydroxysphinganine, moderate or low activity) [Coursol 2005]; ATP + sphinganine => ADP + sphinganine 1-phosphate (i.e. dihydrosphingosine, moderate or low activity) [Coursol 2005]; substrate specificity of cytosolic and membrane enzymes, 4-hydroxy-8-sphingenine is a poor substrate [Coursol 2005]
Cofactors in Arabidopsis thaliana: ATP [Kee 2005, Coursol 2005]
Metals and ions in Arabidopsis thaliana: KCl (activates) [Coursol 2005]
Activators (+) in Arabidopsis thaliana: bovine serum albumin (the enzyme activity is higher with substrate solubilized by bovine serum albumin compared to Triton X-100) [Coursol 2005]; the enzyme is stimulated by the phytohormone abscisic acid in guard cells and mesophyll cell protoplasts [Coursol 2005]
Inhibitors (-) in Arabidopsis thaliana: DL-threo-dihydrosphingosine (slight inhibition) [Coursol 2005]; N,N-dimethylsphingosine (strong inhibition) [Coursol 2005]; Triton X-100 (the enzyme activity is higher with substrate solubilized by bovine serum albumin compared to Triton X-100) [Coursol 2005]
KM in Arabidopsis thaliana: kinetics [Coursol 2005]
Localisation in Arabidopsis thaliana: cytosol (the cytosolic enzyme is 20fold less active than the membrane-associated enzyme) [Coursol 2005]; membrane (75% of total activity in leaves, associated with, the cytosolic enzyme is 20fold less active than the membrane-associated enzyme) [Coursol 2005]
Source tissue in Arabidopsis thaliana: guard cell [Coursol 2005]; leaf [Coursol 2005]; mesophyll [Coursol 2005]; stoma [Coursol 2005]
Temperature optimum in Arabidopsis thaliana: 37 °C (assay at) [Coursol 2005]
Cloning in Arabidopsis thaliana: phylogenetic analysis [Coursol 2005]
Names used in Arabidopsis thaliana: sphinganine kinase [Kee 2005, Coursol 2005]; SPHK [Kee 2005, Coursol 2005]

Protein in Drosophila melanogaster: studied in [Kee 2005]; Sk1 (Q9VYY8), Sk2 (Q9VZW0) (Sk1 (Q9VYY8): isozyme Sk1; 2 isozymes Sk1 and Sk2 encoded by 2 genes Sk1 and Sk2; Sk2 (Q9VZW0): isozyme Sk2; 2 isozymes Sk1 and Sk2 encoded by 2 genes Sk1 and Sk2) [Herr 2004]
Reaction and mechanism in Drosophila melanogaster: ATP + a sphingoid base = ADP + a sphingoid base 1-phosphate (catalytic mechanism) [Kee 2005]
Natural substrates and products in Drosophila melanogaster: ATP + sphingosine => ADP + sphingosine 1-phosphate (product: sphingosine 1-phosphate is a potent bioactive sphingolipid, sphingolipid metabolism, overview) [Kee 2005]; ATP + dihydrosphingosine -> ADP + dihydrosphingosine 1-phosphate (C14 and C16 dihydrosphingosine substrates) [Herr 2004]; ATP + sphingosine -> ADP + sphingosine 1-phosphate (C14 and C16 sphingosine substrates) [Herr 2004]; requirement for Sk2 in normal reproductive function, product S1P signaling promotes cell proliferation, survival, and migration, enzyme reduces cellular levels of sphingosine and ceramide, sphingolipid metabolism, overview [Herr 2004]
Substrates and products in Drosophila melanogaster: ATP + sphingosine => ADP + sphingosine 1-phosphate [Kee 2005]; ATP + dihydrosphingosine -> ADP + dihydrosphingosine 1-phosphate [Herr 2004]; ATP + sphingosine -> ADP + sphingosine 1-phosphate [Herr 2004]
Cofactors in Drosophila melanogaster: ATP [Kee 2005, Herr 2004]
Localisation in Drosophila melanogaster: cytosol (isozymes Sk1 and Sk2, predominantly) [Herr 2004]
Source tissue in Drosophila melanogaster: embryo (expression pattern of Sk1 during embryogenesis) [Herr 2004]; embryo (expression pattern of Sk2 during embryogenesis) [Herr 2004]; the 2 genes Sk1 and Sk2 show overlapping but distinct temporal and spatial expression patterns [Herr 2004]
Variants in Drosophila melanogaster: complementation of yeast enzyme-deficient mutant strain by both Sk1 and Sk2 [Herr 2004]; complementation of yeast enzyme-deficient mutant strain by both Sk1 and Sk2, a Drosophila melanogaster null Sk2 transposon insertion mutant shows elevated long chain base levels, impaired flight performance, and diminished ovulation, phenotype analysis [Herr 2004]
pH optimum in Drosophila melanogaster: 7.2 (assay at) [Herr 2004]
Temperature optimum in Drosophila melanogaster: 37 °C (assay at) [Herr 2004]
Cloning in Drosophila melanogaster: gene Sk1, DNA and amino acid sequence determination and analysis, 2 splicing variants, location on the X chromosome, functional overexpression of Sk1 in the yeast strain JSK398 [Herr 2004]; gene Sk2, DNA and amino acid sequence determination and analysis, a single intron, location on chromosome 3, functional overexpression of Sk2 in the yeast strain JSK398 [Herr 2004]
Names used in Drosophila melanogaster: sphinganine kinase [Kee 2005, Herr 2004]; SPHK [Kee 2005]; SK [Herr 2004]

Protein in Tetrahymena pyriformis: studied in [Stoffel 1974, Keenan 1972, Kee 2005]
Reaction and mechanism in Tetrahymena pyriformis: ATP + a sphingoid base = ADP + a sphingoid base 1-phosphate (catalytic mechanism) [Kee 2005]
Natural substrates and products in Tetrahymena pyriformis: ATP + sphinganine -> ADP + sphinganine 1-phosphate [Stoffel 1974]; ATP + sphingosine => ADP + sphingosine 1-phosphate (product: sphingosine 1-phosphate is a potent bioactive sphingolipid, sphingolipid metabolism, overview) [Kee 2005]
Substrates and products in Tetrahymena pyriformis: ATP + D-(+)-erythro-sphinganine -> ADP + D-(+)-erythro-sphinganine 1-phosphate [Stoffel 1974]; ATP + sphingosine => ADP + sphingosine 1-phosphate [Kee 2005]
Cofactors in Tetrahymena pyriformis: ATP [Kee 2005]
Metals and ions in Tetrahymena pyriformis: Ca2+ (30% of the stimulation with Mg2+) [Keenan 1972]; Mg2+ (required) [Keenan 1972]; Mg2+ (ratio Mg2+:ATP is 5:1) [Keenan 1972]; Mn2+ (40% of the stimulation with Mg2+) [Keenan 1972]
Activators (+) in Tetrahymena pyriformis: Cutsum (detergent, required for sphinganine suspension, 0.05 mg/ml gives optimal rates, inhibition above 1 mg/ml) [Keenan 1972]
Inhibitors (-) in Tetrahymena pyriformis: Cutsum (detergent, required for sphinganine suspension, 0.05 mg/ml gives optimal rates, inhibition above 1 mg/ml) [Keenan 1972]
KM in Tetrahymena pyriformis: 0.09 mM for sphinganine [Stoffel 1974]; 0.1 mM for D-(+)-erythro-sphinganine [Stoffel 1974]
Localisation in Tetrahymena pyriformis: microsome [Stoffel 1974]; soluble [Keenan 1972]
pH optimum in Tetrahymena pyriformis: 7.5-8.5 [Stoffel 1974]; 7 [Keenan 1972]
pH range in Tetrahymena pyriformis: 6-9 (pH 6: about 35% of maximum activity, pH 9: about 70% of maximum activity) [Stoffel 1974]
Names used in Tetrahymena pyriformis: sphinganine kinase [Kee 2005]; SPHK [Kee 2005]

Protein in Saccharomyces cerevisiae: studied in [Lanterman 1998, Liu 2002, Hait 2002, Olivera 1998b, Kee 2005]
Reaction and mechanism in Saccharomyces cerevisiae: ATP + a sphingoid base = ADP + a sphingoid base 1-phosphate (overview on regulation) [Liu 2002]; ATP + a sphingoid base = ADP + a sphingoid base 1-phosphate (catalytic mechanism) [Kee 2005]
Natural substrates and products in Saccharomyces cerevisiae: ATP + sphinganine -> ADP + sphinganine 1-phosphate (overview on cellular functions) [Liu 2002, Olivera 1998b]; ATP + sphingosine => ADP + sphingosine 1-phosphate (product: sphingosine 1-phosphate is a potent bioactive sphingolipid, sphingolipid metabolism, overview) [Kee 2005]
Substrates and products in Saccharomyces cerevisiae: ATP + sphingosine => ADP + sphingosine 1-phosphate [Kee 2005]
Cofactors in Saccharomyces cerevisiae: ATP [Kee 2005]
Inhibitors (-) in Saccharomyces cerevisiae: not inhibitory: DL-threo-dihydrosphingosine [Lanterman 1998]
Localisation in Saccharomyces cerevisiae: cytosol [Lanterman 1998]; endosome (enzymes cycles between trans-Golgi network and late endosomes, facing the cytosol) [Hait 2002]; Golgi apparatus (enzymes cycles between trans-Golgi network and late endosomes, facing the cytosol) [Hait 2002]
Variants in Saccharomyces cerevisiae: spontaneous mutants with reduced enzyme activity [Lanterman 1998]
Temperature optimum in Saccharomyces cerevisiae: 43 °C [Lanterman 1998]
Cloning in Saccharomyces cerevisiae: overview [Liu 2002]
Names used in Saccharomyces cerevisiae: sphinganine kinase [Kee 2005]; SPHK [Kee 2005]

Protein in Caenorhabditis elegans: studied in [Kee 2005, Kim 2018]
Reaction and mechanism in Caenorhabditis elegans: ATP + a sphingoid base = ADP + a sphingoid base 1-phosphate (catalytic mechanism) [Kee 2005]
Natural substrates and products in Caenorhabditis elegans: ATP + sphingosine => ADP + sphingosine 1-phosphate (product: sphingosine 1-phosphate is a potent bioactive sphingolipid, sphingolipid metabolism, overview) [Kee 2005]; ATP + sphingosine -> ADP + sphingosine 1-phosphate [Kim 2018]
Substrates and products in Caenorhabditis elegans: ATP + sphingosine => ADP + sphingosine 1-phosphate [Kee 2005]
Cofactors in Caenorhabditis elegans: ATP [Kee 2005]
Function in Caenorhabditis elegans: malfunction (genetic deficiency of isoform sphk-1 in the intestine inhibits activation of the mitochondrial unfolded protein response) [Kim 2018]; physiological function (isoform SPHK-1 activates the mitochondrial unfolded protein response) [Kim 2018]
Localisation in Caenorhabditis elegans: mitochondrial membrane [Kim 2018]
Source tissue in Caenorhabditis elegans: intestine [Kim 2018]
Names used in Caenorhabditis elegans: sphinganine kinase [Kee 2005]; SPHK [Kee 2005]; sphingosine kinase-1 [Kim 2018]; SPHK-1 (isoform) [Kim 2018]

Protein in Dictyostelium discoideum: isozymes SgkA and SgkB encoded by the genes sgkA and sgkB [Min 2005]
Natural substrates and products in Dictyostelium discoideum: ATP + sphingosine -> ADP + sphingosine 1-phosphate [Min 2005]; sphingosine 1-phosphate is responsible for resistance to the anticancer drug cisplatin [Min 2005]
Cofactors in Dictyostelium discoideum: ATP [Min 2005]
Metals and ions in Dictyostelium discoideum: Mg2+ [Min 2005]
Specific activity in Dictyostelium discoideum: activity of mutant strains [Min 2005]
Localisation in Dictyostelium discoideum: cytosol [Min 2005]; nucleus [Min 2005]
Source tissue in Dictyostelium discoideum: pseudopodium [Min 2005]
Variants in Dictyostelium discoideum: disruption mutants of genes sgkA and sgkB, single mutants with reduced activity, or double mutants nearly inactive, show increased sensitivity to the anticancer drug cisplatin and altered growth behaviour [Min 2005]
Temperature optimum in Dictyostelium discoideum: 28 °C (assay at) [Min 2005]
Cloning in Dictyostelium discoideum: overexpression of gene sgkA leads to increased resistance to the anticancer drug cisplatin and altered growth behaviour [Min 2005]
Names used in Dictyostelium discoideum: SGK [Min 2005]; sphinganine kinase [Min 2005]

Protein in Bos taurus: studied in [Louie 1976]
Metals and ions in Bos taurus: Mg2+ (required) [Louie 1976]; Mg2+ (optimum concentration: 10 mM) [Louie 1976]; Mg2+ (ATP:Mg2+ ratio 2:1) [Louie 1976]
Specific activity in Bos taurus: 0.00375 µmol/min/mg [Louie 1976]
Source tissue in Bos taurus: brain [Louie 1976]
Molecular weight in Bos taurus: 190000 Da (gel filtration) [Louie 1976]
Stability in Bos taurus: extensive dialysis or dilution in potassium phosphate buffer, 100 mM, pH 7.4, results especially during the early stages of purification in rapid loss of activity [Louie 1976]; repeated freezing and thawing results in 20-30% loss of activity [Louie 1976]
Storage in Bos taurus: -20°C, 100 mM phosphate buffer, pH 7.4, 1 mM 2-mercaptoethanol, 1 mM EDTA, 20% glycerol, stable for several months [Louie 1976]
Purification in Bos taurus: partial, multiple forms [Louie 1976]

Protein in Mesocricetus auratus: studied in [Keller 2006, Lidington 2009]
Function in Mesocricetus auratus: physiological function (translocation and precise subcellular positioning of Sk1 is essential for full function, and two distinct sphingosin 1-phosphate pools, intra- and extracellular, contribute to the maintenance of vascular tone) [Lidington 2009]
Source tissue in Mesocricetus auratus: arterial smooth muscle [Keller 2006]; artery (gracilis muscle resistance artery. Pressure-dependent activation and translocation of isoform Sk1 by ERK1/2 is critically dependent on its serine225 phosphorylation site) [Lidington 2009]; smooth muscle (gracilis muscle resistance artery. Pressure-dependent activation and translocation of isoform Sk1 by ERK1/2 is critically dependent on its serine225 phosphorylation site) [Lidington 2009]
Post-translational modification in Mesocricetus auratus: phosphoprotein (in muscle resistance artery, pressure-dependent activation and translocation of isoform Sk1 by ERK1/2 is critically dependent on its serine225 phosphorylation site) [Lidington 2009]
Variants in Mesocricetus auratus: S225A (expression in resistance artery smooth muscle cells reduces resting and myogenic tone, resting Ca2+, pressure-induced Ca2+ elevations, and Ca2+ sensitivity. Lack of function of S225A can only partly be overcome by forced localization to the plasma membrane) [Lidington 2009]
Names used in Mesocricetus auratus: SK1 [Keller 2006]; sphingosine kinase 1 [Keller 2006]

Protein in Sus scrofa: studied in [Stoffel 1973a, Stoffel 1973b]
KM in Sus scrofa: simple quantitative radio-assay [Stoffel 1973a]
Localisation in Sus scrofa: cytoplasm [Stoffel 1973b]
Source tissue in Sus scrofa: thrombocyte (platelets) [Stoffel 1973a]; thrombocyte [Stoffel 1973b]
pH optimum in Sus scrofa: 7 [Stoffel 1973b]

Protein in Gallus gallus: studied in [Choi 2007]
Substrates and products in Gallus gallus: ATP + sphingosine -> ADP + sphingosine 1-phosphate [Choi 2007]
Cofactors in Gallus gallus: ATP [Choi 2007]
Source tissue in Gallus gallus: embryo [Choi 2007]
Names used in Gallus gallus: sphinganine kinase [Choi 2007]; SPHK [Choi 2007]

Protein in Mammalia: studied in [Liu 2002, Olivera 1998b]
Reaction and mechanism in Mammalia: ATP + a sphingoid base = ADP + a sphingoid base 1-phosphate (overview on regulation) [Liu 2002]
Natural substrates and products in Mammalia: ATP + sphinganine -> ADP + sphinganine 1-phosphate (overview on cellular functions) [Liu 2002, Olivera 1998b]
Cloning in Mammalia: overview [Liu 2002, Olivera 1998b]

References:
[Stoffel 1974] Stoffel, W.; Bauer, E.; Stahl, J. The metabolism of sphingosine bases in Tetrahymena pyriformis. Sphingosine kinase and sphingosine-1-phosphate lyase (1974), Hoppe-Seyler's Z. Physiol. Chem., 355, 61-74.
[Stoffel 1973a] Stoffel, W.; Heimann, G.; Hellenbroich, B. Sphingosine kinase in blood platelets (1973), Hoppe-Seyler's Z. Physiol. Chem., 354, 562-566.
[Stoffel 1973b] Stoffel, W.; Hellenbroich, B.; Heimann, G. Properties and specificities of sphingosine kinase from blood platelets (1973), Hoppe-Seyler's Z. Physiol. Chem., 354, 1311-1316.
[Buehrer 1992] Buehrer, B.M.; Bell, R.M. Inhibition of sphingosine kinase in vitro and in platelets. Implications for signal transduction pathways (1992), J. Biol. Chem., 267, 3154-3159.
[Keenan 1972] Keenan, R.W. Sphingolipid base phosphorylation by cell-free preparations from Tetrahymena pyriformis (1972), Biochim. Biophys. Acta, 270, 383-396.
[Louie 1976] Louie, D.D.; Kisic, A.; Schroepfer, G.J. Sphingolipid base metabolism. Partial purification and properties of sphinganine kinase of brain (1976), J. Biol. Chem., 251, 4557-4564.
[Hirschberg 1970] Hirschberg, C.B.; Kisic, A.; Schroepfer, G.J. Enzymatic formation of dihydrosphingosine l-phosphate (1970), J. Biol. Chem., 245, 3084-3090.
[Lanterman 1998] Lanterman, M.M.; Saba, J.D. Characterization of sphingosine kinase (SK) activity in Saccharomyces cerevisiae and isolation of SK-deficient mutants (1998), Biochem. J., 332, 525-531.
[Olivera 1998a] Olivera, A.; Kohama, T.; Tu, Z.; Milstien, S.; Spiegel, S. Purification and characterization of rat kidney sphingosine kinase (1998), J. Biol. Chem., 273, 12576-12583.
[Liu 2002] Liu, H.; Chakravarty, D.; Maceyka, M.; Milstien, S.; Spiegel, S. Sphingosine kinases: a novel family of lipid kinases (2002), Prog. Nucleic Acid Res. Mol. Biol., 71, 493-511.
[Hait 2002] Hait, N.C.; Fujita, K.; Lester, R.L.; Dickson, R.C. Lcb4p sphingoid base kinase localizes to the Golgi and late endosomes (2002), FEBS Lett., 532, 97-102.
[Olivera 1998b] Olivera, A.; Spiegel, S. Sphingosine kinase. Assay and product analysis (1998), Methods Mol. Biol., 105, 233-242.
[Choi 1996] Choi, O.H.; Kim, J.H.; Kinet, J.P. Calcium mobilization via sphingosine kinase in signalling by the FceRI antigen receptor (1996), Nature, 380, 634-636.
[Kee 2005] Kee, T.H.; Vit, P.; Melendez, A.J. Sphingosine kinase signalling in immune cells (2005), Clin. Exp. Pharmacol. Physiol., 32, 153-161.
[Min 2005] Min, J.; Traynor, D.; Stegner, A.L.; Zhang, L.; Hanigan, M.H.; Alexander, H.; Alexander, S. Sphingosine kinase regulates the sensitivity of Dictyostelium discoideum cells to the anticancer drug cisplatin (2005), Eukaryot. Cell, 4, 178-189.
[Herr 2004] Herr, D.R.; Fyrst, H.; Creason, M.B.; Phan, V.H.; Saba, J.D.; Harris, G.L. Characterization of the Drosophila sphingosine kinases and requirement for Sk2 in normal reproductive function (2004), J. Biol. Chem., 279, 12685-12694.
[Coursol 2005] Coursol, S.; Le Stunff, H.; Lynch, D.V.; Gilroy, S.; Assmann, S.M.; Spiegel, S. Arabidopsis sphingosine kinase and the effects of phytosphingosine-1-phosphate on stomatal aperture (2005), Plant Physiol., 137, 724-737.
[Leiber 2007] Leiber, D.; Banno, Y.; Tanfin, Z. Exogenous sphingosine 1-phosphate and sphingosine kinase activated by endothelin-1 induced myometrial contraction through differential mechanisms (2007), Am. J. Physiol., 292, C240-C250.
[Choi 2007] Choi, C.H.; Jeong, J.S.; Yoo, B.I.; Jin, Y.X.; Moon, D.C.; Yoo, H.S.; Oh, S.; Hong, S.P.; Lee, Y.M. Sphingosine 1-phosphate and sphingosine kinase activity during chicken embryonic development (2007), Arch. Pharm. Res., 30, 502-506.
[Mulders 2006] Mulders, A.C.M.; Hendriks-Balk, M.C; Mathy, M.J.; Michel, M.C.; Alewijnse, A.E; Peters, S.L.M. Sphingosine kinase-dependent activation of endothelial nitric oxide synthase by angiotensin II (2006), Arterioscler. Thromb. Vasc. Biol., 26, 2043-2048.
[Klawitter 2007] Klawitter, S.; Hofmann, L.P.; Pfeilschifter, J.; Huwiler, A. Extracellular nucleotides induce migration of renal mesangial cells by upregulating sphingosine kinase-1 expression and activity (2007), Br. J. Pharmacol., 150, 271-280.
[Raymond 2006] Raymond, M.N.; Bole-Feysot, C.; Banno, Y.; Tanfin, Z.; Robin, P. Endothelin-1 inhibits apoptosis through a sphingosine kinase 1-dependent mechanism in uterine leiomyoma ELT3 cells (2006), Endocrinology, 147, 5873-5882.
[Roviezzo 2006] Roviezzo, F.; Bucci, M.; Delisle, C; Brancaleone,V.; Di Lorenzo, A.; Mayo, I.P.; Fiorucci, S.; Fontana, A.; Gratton, J.P.; Cirino, G. Essential requirement for sphingosine kinase activity in eNOS-dependent NO release and vasorelaxation (2006), FASEB J., 20, 340-342.
[Keller 2006] Keller, K.; Lidington, D.; Vogel, L.; Peter, B.F.; Sohn, H.Y.; Pagano, P.J.; Pitson, S.; Spiegel, S.; Pohl, U.; Bolz, S.S Sphingosine kinase functionally links elevated transmural pressure and increased reactive oxygen species formation in resistance arteries (2006), FASEB J., 20, 702-704.
[Taha 2006a] Taha, T.A.; El-Alwani, M.; Hannun, Y.A.; Obeid, L.M. Sphingosine kinase-1 is cleaved by cathepsin B in vitro: Identification of the initial cleavage sites for the protease (2006), FEBS Lett., 580, 6047-6054.
[Taha 2006b] Taha, T.A.; Hannun, Y.A.; Obeid, L.M. Sphingosine kinase: biochemical and cellular regulation and role in disease (2006), J. Biochem. Mol. Biol., 39, 113-131.
[Park 2007] Park, C.G.; Lee, H.S.; Lee, H.Y.; Park, C.S.; Choi, O.H. Cloning and characterization of rat sphingosine kinase 1 with an N-terminal extension (2007), Biochem. Biophys. Res. Commun., 364, 702-707.
[Vessey 2007] Vessey, D.A.; Kelley, M.; Zhang, J.; Li, L.; Tao, R.; Karliner, J.S. Dimethylsphingosine and FTY720 inhibit the SK1 form but activate the SK2 form of sphingosine kinase from rat heart (2007), J. Biochem. Mol. Toxicol., 21, 273-279.
[Lidington 2009] Lidington, D.; Peter, B.F.; Meissner, A.; Kroetsch, J.T.; Pitson, S.M.; Pohl, U.; Bolz, S.S. The phosphorylation motif at serine 225 governs the localization and function of sphingosine kinase 1 in resistance arteries (2009), Arterioscler. Thromb. Vasc. Biol., 29, 1916-1922.
[Gratschev 2009] Gratschev, D.; Loef, C.; Heikkilae, J.; Bjoerkbom, A.; Sukumaran, P.; Hinkkanen, A.; Slotte, J.P.; Toernquist, K. Sphingosine kinase as a regulator of calcium entry through autocrine sphingosine 1-phosphate signaling in thyroid FRTL-5 cells (2009), Endocrinology, 150, 5125-5134.
[Serrano-Sanchez 2008] Serrano-Sanchez, M.; Tanfin, Z.; Leiber, D. Signaling pathways involved in sphingosine kinase activation and sphingosine-1-phosphate release in rat myometrium in late pregnancy: role in the induction of COX2 (2008), Endocrinology, 49, 4669-4679.
[Ikeda 2008] Ikeda, Y.; Ohashi, K.; Shibata, R.; Pimentel, D.R.; Kihara, S.; Ouchi, N.; Walsh, K. Cyclooxygenase-2 induction by adiponectin is regulated by a sphingosine kinase-1 dependent mechanism in cardiac myocytes (2008), FEBS Lett., 582, 1147-1150.
[Kim 2018] Kim, S.; Sieburth, D. Sphingosine kinase activates the mitochondrial unfolded protein response and is targeted to mitochondria by stress (2018), Cell Rep., 24, 2932-2945 .
[Lv 2016] Lv, M.; Zhang, D.; Dai, D.; Zhang, W.; Zhang, L. Sphingosine kinase 1/sphingosine-1-phosphate regulates the expression of interleukin-17A in activated microglia in cerebral ischemia/reperfusion (2016), Inflamm. Res., 65, 551-562 .